Class: protein

Members:
exportin 1: XPO1 (exportin 1)
RNA binding motif protein 39: RBM39 (RNA binding motif protein 39)
zinc finger CCCH-type containing 14: ZC3H14 (zinc finger CCCH-type containing 14)

Target family: RNA-binding proteins (RBPs)